isopullulanase
EC 3.2.1.57
Class: Hydrolases > Glycosylases > Glycosidases, i.e. enzymes that hydrolyse O- and S-glycosyl compounds
Systematic name: pullulan 4-glucanohydrolase (isopanose-forming)

Reaction:
  Hydrolysis of pullulan to isopanose (6-alpha-maltosylglucose)

Comment:
  The enzyme has practically no action on starch. Panose (4-alpha-isomaltosylglucose) is hydrolysed to isomaltose and glucose. cf. EC 3.2.1.41 (pullulanase) and EC 3.2.1.135 (neopullulanase).

History:
  EC 3.2.1.57 created 1972

References:
  Sakano Y et al. Hydrolysis of pullulan by a novel enzyme from Aspergillus niger. Agric Biol Chem 35:971-973 (1971)
